Organisms with evidence: Nicotiana benthamiana, Solanum lycopersicum, Solanum tuberosum
Source: PlantCyc 17.0

Steps (part 1 of 2):
1. cycloartenol + NADPH + H+ => cycloartanol + NADP+ (EC 1.3.1.72)
   enzyme: cycloartenol side chain reductase [Solanum lycopersicum], encoded by SSR2; located in endoplasmic reticulum membrane; evidence: PMID 11519011, 20935049, 25217510. Note: Using the human 24-dehydrocholesterol reductase (DHCR24) as probe and performing an blast against the tomato database resulted in the identification of a cDNA (SSR2) coding for an enzyme which is putatively involved in sterol metabolism. The gene SSR2 is not located to the tomato gene cluster for steroidal glycoalkaloid biosynthesis on chromosomes 7 and 12 but is located to chromosome 2. The molecular function of the SSR2 encoded protein was established in in vivo and in vitro experiments. When SSR2 was expressed in an yeast strain (T31) modified for sterol biosynthesis which accumulates desmosterol, an significant amount of cholesterol was observed indicating that SSR2 encoded for a Δ24(25) reductase. SSR2 was expressed in a modified yeast strain (erg4) inhibited in C-24 alkylsterol biosynthesis and the recombinant protein tested in vitro for substrate specificity. It could be demonstrated that the recombinant protein successfully catalyzed the side chain reduction of cycloartenol to form cycloartanol and desmosterol to yield cholesterol, respectively in a NADPH-dependent reaction. The function of the tomato sterol side chain reductase (SSR2) was also confirmed in RNAi-silenced tomato lines which showed a significant drop of cholesterol and the predominant steroidal glycoalkaloid α-tomatine in the respective transformed lines underlining the metabolic connection between cholesterol biosynthesis and α-tomatine biosynthesis.
   enzyme: cycloartenol side chain reductase [Solanum tuberosum], encoded by SSR2; evidence: PMID 11519011, 11125077, 25217510. Note: Using the human 24-dehydrocholesterol reductase (DHCR24) as probe and performing an blast against the potato unigene database resulted in the identification of a cDNA (SSR2) coding for an enzyme which is putatively involved in sterol metabolism. The gene SSR2 is not located to the potato gene cluster for steroidal glycoalkaloid biosynthesis on chromosomes 7 and 12 but is located to chromosome 2. The molecular function of the SSR2 encoded protein was established in in vivo and in vitro experiments. When SSR2 was expressed in an yeast strain (T31) modified for sterol biosynthesis which accumulates desmosterol, an significant amount of cholesterol was observed indicating that SSR2 encoded for a Δ24(25) reductase. SSR2 was expressed in a modified yeast strain (erg4) inhibited in C-24 alkylsterol biosynthesis and the recombinant protein tested in vitro for substrate specificity. It could be demonstrated that the recombinant protein successfully catalyzed the side chain reduction of cycloartenol to form cycloartanol and desmosterol to yield cholesterol, respectively in a NADPH-dependent reaction. The function of the potato sterol side chain reductase (SSR2) was also confirmed in RNAi-silenced potato lines which showed a significant drop of cholesterol and the predominant steroidal glycoalkaloids α-chaconine and α-solanine in the respective transformed lines. In addition, SSR2 disrupted potato lines also revealed the same metabolic profile as obtained for the RNAi-silenced plants. The results of both experiments with SSR2 mutated potato plants underline the metabolic connection between cholesterol biosynthesis and α-solanine/α-chaconine biosynthesis.
2. cycloartanol + a ferrocytochrome b5 + dioxygen + H+ => (3β,9β)-4α-demethyl-4α-carboxy-9,19-cyclolanost-3-ol + a ferricytochrome b5 + H2O (EC 1.14.18.9)
   enzyme: cycloartanol C-4α-methyl-monooxygenase [Solanum lycopersicum], encoded by SMO3 (104649012); evidence: PMID 25217510, 28005066, 21902244. Note: Using an combined approach of transcript co-expression of the first committed cholesterogenesis enzyme in tomato, i.e. the sterol side chain reductase 2 encoded by SSR2 as probe and proteomics data obtained from tomato fruit, skin and flesh tissue corroborating the transcriptome data, resulted in the identification of gene candidates involved in both cholesterol biosynthesis (plants) and phytosterol biosynthesis (plants). Following the synthesis of cycloartanol, the next steps are catalyzed by an C4-demethylation enzyme complex consisting of a sterol methyl oxidase (SMO), a 3β-hydroxysteroid/C4-decarboxylase 2 (3βHSD2), and a sterol side chain reductase (SDR). Employing virus induced silencing (VIGS) on the sterol methyl oxidase encoded by SMO3 significantly reduced the content of α-tomatine, accompanied by a decrease of cholesterol and cycloartanol in the cholesterol biosynthesis (plants), and some sterol intermediates of the phytosterol biosynthesis (plants). This result indicates the involvement of the SMO3 encoded protein in cholesterogenesis acting as cycloartanol C-4α-methyl-monooxygenase, which forms the 4α-carboxyl derivative (3β,9β)-4α-demethyl-4α-carboxy-9,19-cyclolanost-3-ol. Although four SMO's exist in Solanum lycopersicum, i.e. SMO1 to 4, they differ in amino acid sequence and are grouped phylogenetically in different clades.
   enzyme: cycloartanol C-4α-methyl-monooxygenase [Nicotiana benthamiana], encoded by SMO3; evidence: PMID 25217510, 28005066. Note: Using an combined approach of transcript co-expression of the first committed cholesterogenesis enzyme in tomato, i.e. the sterol side chain reductase 2 encoded by SSR2 as probe and proteomics data obtained from tomato fruit, skin and flesh tissue corroborating the transcriptome data, resulted in the identification of gene candidates involved in both cholesterol biosynthesis (plants) and phytosterol biosynthesis (plants). Those tomato gene candidates were used in turn to identify the corresponding gene set in Nicotiana benthamiana. Silencing the sterol methyl oxidase encoded by SMO3 in Nicotiana benthamiana by virus induced silencing (VIGS) significantly reduced the content of cholesterol, but not the accumulation of other phytosterols found as intermediates in phytosterol biosynthesis (plants). This result indicates the involvement of the SMO3 encoded protein in cholesterogenesis acting as cycloartanol C-4α-methyl-monooxygenase, which forms the 4α-carboxyl derivative (3β,9β)-4α-demethyl-4α-carboxy-9,19-cyclolanost-3-ol. Although four SMO's have been identified in Nicotiana benthamiana, i.e. SMO1 to 4, they differ in amino acid sequence and are grouped phylogenetically in different clades.
3. (3β,9β)-4α-demethyl-4α-carboxy-9,19-cyclolanost-3-ol + NAD+ => 31-norcycloartanone + NADH + CO2 (EC 1.1.1.418)
   enzyme: (3β,9β)-4α-demethyl-4α-carboxy-9,19-cyclolanost-3-ol 3-dehydrogenase [Solanum lycopersicum], encoded by 3βHSD-2 (101256443); located in endoplasmic reticulum membrane; evidence: PMID 25217510, 28005066, 21902244. Note: Using an combined approach of transcript co-expression of the first committed cholesterogenesis enzyme in tomato, i.e. the sterol side chain reductase 2 encoded by SSR2 as probe and proteomics data obtained from tomato fruit, skin and flesh tissue corroborating the transcriptome data, resulted in the identification of gene candidates involved in both cholesterol biosynthesis (plants) and phytosterol biosynthesis (plants). Following the formation of 4α,14α-dimethyl-cholesta-8-enol as the first product of the C4-demethylation enzyme complex the following step is carried out by a 3β-hydroxysteroid/C4-decarboxylase 2 (3βHSD2). Employing virus induced silencing (VIGS) on the 3β-hydroxysteroid/C4-decarboxylase 2 encoded by 3βHSD2 showed a significantly reduction of cholesterol and one of the prevalent steroidal glycoalkaloids in ripe tomato fruits, i.e. esculeoside B, but also some sterol intermediates of the phytosterol biosynthesis (plants). This result indicates the involvement of the 3βHSD2 encoded protein in cholesterogenesis acting as (3β,9β)-4α-demethyl-4α-carboxy-9,19-cyclolanost-3-ol 3-dehydrogenase and 4α-carboxy-5α-cholest-7-en-3β-ol 3-dehydrogenase, forming 31-norcycloartanone and lathosterone, respectively. Because of the diminished formation of phytosterol biosynthetic intermediates in 3βHSD2 silenced tomato plants such as sitosterol, isofucosterol, and avenasterol it appears that the 3βHSD2 encoded protein may also act in the phytosterol biosynthesis (plants). Taking this under consideration the 3βHSD2 encoded protein in coordination with a different tomato sterol methyl oxidase (SMO1) may also catalyze the conversion of 4α-carboxy-4β,14α-dimethyl-9β,19-cyclo-5α-ergost-24(24^1)-en-3β-ol to cycloeucalenone and with SMO2 the catalysis of episterone from 4α-carboxy-ergosta-7,24(24^1)-dien-3β-ol and avenastenone from 4α-carboxy-stigmasta-7,24(24^1)-dien-3β-ol, respectively. The tomato genome contains two 3β-hydroxysteroid/C4-decarboxylases encoded by 3βHSD1 and 2 which are grouped in different clades of the phylogenetic tree. Metabolic profiling of 3βHSD silenced plants indicate, that the two proteins overlap steroidal pathways, but act primarily either in cholesterol biosynthesis (plants) (3βHSD2) or phytosterol biosynthesis (plants) (3βHSD1).
   enzyme: (3β,9β)-4α-demethyl-4α-carboxy-9,19-cyclolanost-3-ol 3-dehydrogenase [Nicotiana benthamiana], encoded by 3βHSD; evidence: PMID 25217510, 28005066, 21902244, 16835224. Note: Using an combined approach of transcript co-expression of the first committed cholesterogenesis enzyme in tomato, i.e. the sterol side chain reductase 2 encoded by SSR2 as probe and proteomics data obtained from tomato fruit, skin and flesh tissue corroborating the transcriptome data, resulted in the identification of gene candidates involved in both cholesterol biosynthesis (plants) and phytosterol biosynthesis (plants). Those tomato gene candidates were used in turn to identify the corresponding homologous gene set in Nicotiana benthamiana.. Following the formation of the first product of the C4-demethylation enzyme complex the following step is carried out by a 3β-hydroxysteroid/C4-decarboxylase (3βHSD). Employing virus induced silencing (VIGS) on the Nicotiana benthamiana 3β-hydroxysteroid/C4-decarboxylase 2 encoded by 3βHSD2 showed a significantly reduction of cholesterol, but also some sterol intermediates of the phytosterol biosynthesis (plants). This result indicates the involvement of the 3βHSD encoded protein in cholesterogenesis acting as (3β,9β)-4α-demethyl-4α-carboxy-9,19-cyclolanost-3-ol 3-dehydrogenase and 4α-carboxy-5α-cholest-7-en-3β-ol 3-dehydrogenase, forming 31-norcycloartanone and lathosterone, respectively. Because of the diminished formation of phytosterol biosynthetic intermediates in 3βHSD silenced Nicotiana benthamiana plants such as campesterol, sitosterol, isofucosterol, and avenasterol it appears that the 3βHSD2 encoded protein may also act in the phytosterol biosynthesis (plants). Previous studies with VIGS silencing the 3βHSD gene in Nicotiana benthamiana had shown an accumulation of 4α-carboxy-4β,14α-dimethyl-9β,19-cyclo-5α-ergost-24(24^1)-en-3β-ol, one of the major substrates for the 3βHSD encoded protein in the phytosterol biosynthetic branch. Taking this under consideration the 3βHSD encoded protein in coordination with a different Nicotiana benthamiana sterol methyl oxidase (SMO1) may also catalyze the conversion of 4α-carboxy-4β,14α-dimethyl-9β,19-cyclo-5α-ergost-24(24^1)-en-3β-ol to cycloeucalenone and with SMO2 the catalysis of episterone from 4α-carboxy-ergosta-7,24(24^1)-dien-3β-ol and avenastenone from 4α-carboxy-stigmasta-7,24(24^1)-dien-3β-ol, respectively. Metabolic profiling of 3βHSD silenced plants indicate, that the Nicotiana benthamiana 3βHSD encoded protein overlaps steroidal pathways, and may act in both cholesterol biosynthesis (plants) and phytosterol biosynthesis (plants).
4. 31-norcycloartanone + NADPH + H+ => 31-norcycloartanol + NADP+ (EC 1.1.1.270)
   enzyme: 31-norcycloartanone reductase [Solanum lycopersicum], encoded by SDR; evidence: PMID 25217510, 28005066, 21902244. Note: Using an combined approach of transcript co-expression of the first committed cholesterogenesis enzyme in tomato, i.e. the sterol side chain reductase 2 encoded by SSR2 as probe and proteomics data obtained from tomato fruit, skin and flesh tissue corroborating the transcriptome data, resulted in the identification of gene candidates involved in both cholesterol biosynthesis (plants) and phytosterol biosynthesis (plants). Following the formation of 31-norcycloartanone as the second product of the C4-demethylation enzyme complex the following step is carried out by a 3-oxosteroid reductase/ (SDR). Employing virus induced silencing (VIGS) on the 3-oxosteroid reductase encoded by SDR showed reduced levels of α-tomatine in both leaf and fruit tissues, and a decline in esculeoside B and cholesterol production in ripe fruits and leaves, respectively. However, SDR silencing also reduced some sterol intermediates of the phytosterol biosynthesis (plants) such as campesterol, stigmasterol, sitosterol, and isofucosterol, indicating the involvement of the SDR encoded protein also in the phytosterol biosynthesis (plants) when in a C4-demethylation complex with different sterol methyl oxidases (SMO's). Consequently the SDR encoded protein acts as a 3-oxosteroid reductase in cholesterogenesis by converting 31-norcycloartanone to 31-norcycloartanol (31-norcycloartenone reductase), and lathosterone to lathosterol (lathosterone reductase). In addition, in the biosynthetic pathway of phytosterols, the 3-oxosteroid reductase also catalyzes the conversion of cycloeucalenone to cycloeucalenol (cycloeucalenone reductase), episterone to episterol (episterone reductase) and avenastenone to avenasterol (avenastenone reductase).
5. 31-norcycloartanol => 4α,14α-dimethyl-cholesta-8-enol (EC 5.5.1.9)
   enzyme: 31-norcycloartanol isomerase [Nicotiana benthamiana], encoded by CPI; evidence: PMID 25217510, 28005066. Note: Using an combined approach of transcript co-expression of the first committed cholesterogenesis enzyme in tomato, i.e. the sterol side chain reductase 2 encoded by SSR2 as probe and proteomics data obtained from tomato fruit, skin and flesh tissue corroborating the transcriptome data, resulted in the identification of gene candidates involved in both cholesterol biosynthesis (plants) and phytosterol biosynthesis (plants). Those tomato gene candidates were used in turn to identify the corresponding homologous gene set in Nicotiana benthamiana. The step catalyzed by the cyclopropyl sterol isomerase (CPI) is specific for the plant kingdom and does not occur in sterol pathways of animals and fungi. Nicotiana benthamiana plants VIGS silenced for CPI significantly showed an decreased level of cholesterol and many of the sterol intermediates of the phytosterol biosynthesis (plants) such as campesterol, stigmasterol, sitosterol, isofucosterol, and avenasterol. The results of metabolic profiling after CPI-silencing in Nicotiana benthamiana and the known fact that the CPI encoded protein is active in the phytosterol biosynthesis (plants), indicates the overall participation in both cholesterol biosynthesis (plants) and phytosterol biosynthesis (plants). In the former, the CPI encoded protein catalyzes the isomerization of 31-norcycloartanol whereas in the latter cycloeucalenol is isomerized to obtusifoliol.
   enzyme: 31-norcycloartanol isomerase [Solanum lycopersicum], encoded by CPI; evidence: PMID 25217510, 28005066. Note: Using an combined approach of transcript co-expression of the first committed cholesterogenesis enzyme in tomato, i.e. the sterol side chain reductase 2 encoded by SSR2 as probe and proteomics data obtained from tomato fruit, skin and flesh tissue corroborating the transcriptome data, resulted in the identification of gene candidates involved in both cholesterol biosynthesis (plants) and phytosterol biosynthesis (plants). The step catalyzed by the cyclopropyl sterol isomerase (CPI) is specific for the plant kingdom and does not occur in sterol pathways of animals and fungi. Tomato plants VIGS silenced for CPI significantly accumulated the direct substrate 31-norcycloartanol and generally produced less cholesterol and many of the sterol intermediates of the phytosterol biosynthesis (plants). The accumulation of 31-norcycloartanol due to the block towards the product of the CPI-mediated reaction, i.e. 4α,14α-dimethyl-cholesta-8-enol was confirmed in stable transgenic tomato lines, RNAi silenced for CPI, which revealed the same increased levels of 31-norcycloartanol. The results of metabolic profiling after CPI-silencing and the known fact that the CPI encoded protein is active in the phytosterol biosynthesis (plants), indicates the overall participation in both cholesterol biosynthesis (plants) and phytosterol biosynthesis (plants). In the latter, the CPI encoded protein catalyzes the isomerization of cycloeucalenol to obtusifoliol.
6. 4α,14α-dimethyl-cholesta-8-enol + dioxygen + a reduced [NADPH-hemoprotein reductase] => 4α-methyl-cholesta-8,14-dienol + formate + H2O + an oxidized [NADPH-hemoprotein reductase] + H+ (EC 1.14.14.154)
   enzyme: 4α,14α-dimethyl-cholesta-8-enol 14α-demethylase [Solanum lycopersicum], encoded by CYP51 (100736446); evidence: PMID 25217510, 28005066. Note: Using an combined approach of transcript co-expression of the first committed cholesterogenesis enzyme in tomato, i.e. the sterol side chain reductase 2 encoded by SSR2 as probe and proteomics data obtained from tomato fruit, skin and flesh tissue corroborating the transcriptome data, resulted in the identification of gene candidates involved in both cholesterol biosynthesis (plants) and phytosterol biosynthesis (plants). Tomato plants VIGS silenced for the sterol 14α-demethylase (CYP51) significantly accumulated 31-norcycloartanol which is the immediate precursor for 4α,14α-dimethyl-cholesta-8-enol, the substrate for the 14α-demethylase. From the metabolic profile data it was concluded that the CYP51 encoded protein catalyzes the conversion of 4α,14α-dimethyl-cholesta-8-enol to 4α-methyl-cholesta-8,14-dienol, hence acting as 4α,14α-dimethyl-cholesta-8-enol 14α-demethylase in cholesterol biosynthesis (plants). It has already been reported that CYP51 is involved in the phytosterol biosynthesis (plants), catalyzing the 14α-demethylation of obtusifoliol in a sequence of reaction steps to 4α-methyl-5α-ergosta-8,14,24(28)-trien-3β-ol.
   enzyme: 4α,14α-dimethyl-cholesta-8-enol 14α-demethylase [Nicotiana benthamiana], encoded by CYP51; evidence: PMID 25217510, 28005066. Note: Using an combined approach of transcript co-expression of the first committed cholesterogenesis enzyme in tomato, i.e. the sterol side chain reductase 2 encoded by SSR2 as probe and proteomics data obtained from tomato fruit, skin and flesh tissue corroborating the transcriptome data, resulted in the identification of gene candidates involved in both cholesterol biosynthesis (plants) and phytosterol biosynthesis (plants). Using the gene candidates for sterol biosynthetic pathways from Solanum lycopersicum allowed the identification of the homologous set of genes in Nicotiana benthamiana. Nicotiana benthamiana plants VIGS silenced for the sterol 14α-demethylase (CYP51) significantly accumulated 4α,14α-dimethyl-cholesta-8-enol and obtusifoliol|, the substrates for the 14α-demethylase in cholesterol biosynthesis (plants) and phytosterol biosynthesis (plants), respectively. From those metabolic profile data indicating the blocked reactions it was concluded that the Nicotiana benthamiana CYP51 encoded protein catalyzes the conversion of 4α,14α-dimethyl-cholesta-8-enol to 4α-methyl-cholesta-8,14-dienol, hence acting as 4α,14α-dimethyl-cholesta-8-enol 14α-demethylase in cholesterol biosynthesis (plants) and as obtusifoliol 14α-demethylase in phytosterol biosynthesis (plants) producing 4α-methyl-5α-ergosta-8,14,24(28)-trien-3β-ol from obtusifoliol in a sequence of reaction steps.

The pathway described above is: cholesterol biosynthesis (plants, early side-chain reductase) (part 1 of 2)

Identifier: PWY18C3-1
Pathway class: Sterol Biosynthesis
Linked pathways: cycloartenol -> cycloartenol biosynthesis; cholesterol -> solasodine and soladulcidine biosynthesis
Expected taxonomic range: Viridiplantae
References: PMID 4207200, 10852933, 25556315, 11393511, 20935049, 11125077, 11519011, 12692338, 12226510, 23717318, 17157337, 16298403, 23788733, 22180624, 17090106, 23473422, 21902244, 26671544, 26276843, 8031136, 21147141, 26876023, 28005066, 25217510

Summary:
Until recently the biosynthesis of cholesterol in plants was poorly understood and only a few enzymes involved in this pathway had been characterized [PMID 25217510]. On the other hand, this pathway has been elucidated in much more detail in animals (see for instance superpathway of cholesterol biosynthesis) [PMID 21902244]. Cholesterol has been found in plants at much lower concentrations than in animals, i.e. 1-2% of the total sterols but can accumulate to significant higher levels in Solanaceae. The more prominent sterols in plants, which have been investigated in more detail are the phytosterols (C24-alkylsterols), (see phytosterol biosynthesis (plants)). The observation that cholesterol level and steroidal glycoalkaloid biosynthesis in potato appeared to be connected confirmed previous results and laid the foundation to studies that implicated the involvement of cholesterol in the biosynthesis of steroidal glycoalkaloids [PMID 23473422]. Because of their adverse effects in human diet steroidal glycoalkaloids are considered a health threat [PMID 17090106], a fact which in view of the advantageous pharmaceutical properties of steroidal glycoalkaloids resulted in considerable efforts to elucidate the underlying pathways of cholesterol, α-tomatine in tomato (see solasodine and soladulcidine biosynthesis, α-tomatine biosynthesis) [PMID 22180624, 23788733] and α-chaconine and α-solanine in potato (see α-solanine/α-chaconine biosynthesis) [PMID 16298403, 17157337]. Furthermore, cholesterol is an important component of membranes and protective surface layers and gives rise to phytoecdysteroids [PMID 11393511, 25556315]. The finding that cholesterol is usually present in plants in only diminutive amounts but rises to significant higher levels in members of the Solaneceae family suggests that the biosynthesis of cholesterol in those species might be distinct from that of other plants. For instance, in Nicotiana benthamiana the level of cholesterol reaches up to 12% of the total sterols in this plant [PMID 26671544]. The cholesterol biosynthetic pathway is the gateway to various steroids and vitamins, e.g. vitamin D3 (see vitamin D3 biosynthesis) [PMID 23717318]. Metabolic intermediates such as cycloartenol and desmosterol are branching points that either give way to plant C-24 alkylsterols (see phytosterol biosynthesis (plants)) or cholesterol. That depends on the activity of basically two enzymes competing for those substrates, i.e. the sterol C-24 methyltransferase 1 which steers the flux of carbon towards C-24 alkylsterols and in doing so lowers cholesterol biosynthesis [PMID 10852933, 12226510, 12692338] and the sterol side chain reductase (SSR2) which has been shown to form respective precursor and cholesterol by reducing the side chain of cycloartenol and desmosterol [PMID 25217510]. Using the human 24-dehydrocholesterol reductase (DHCR24) [PMID 11519011] as probe and performing an blast against the potato unigene database [PMID 11125077] and the tomato database [PMID 20935049] resulted in the identification of cDNA's (SSR2s) which encoded sterol side chain reductases in potato and tomato able to carry out the reduction of cycloartenol to form cycloartanol and desmosterol to yield cholesterol, respectively [PMID 25217510]. The SSR2 cDNA of tomato was then used in a similar fashion to identify the entire set of cholesterogenesis genes in Solanum lycopersicum and Nicotiana benthamiana, and translating this information into the reaction sequence required for the biosynthesis of cholesterol in plants [PMID 28005066, 26876023]. It was found that the catalyzing proteins of this pathway often are promiscuous and are active in related pathways such as phytosterol biosynthesis (plants) as well. This is in accordance with the evolutionary 'patchwork' hypothesis, proposing that ancestral enzymes with low substrate specificity develop narrower specificities through duplication and diversification over time, which eventually result in the genesis of new pathways with enzymes of new catalytic properties [PMID 4207200, 26276843]. This is exemplified by the C4-demethylation complex formed by sterol methyl oxidases (SMO's), 3β-hydroxysteroid dehydrogenase/C4-decarboxylase (3βHSD), and 3-oxosteroid reductase (SDR) [PMID 8031136, 21902244, 21147141]. In the cholesterol biosynthesis (plants) the tomato and Nicotiana benthamiana SMO3 and 4 encoded proteins have been found to be specific for this pathway, whereas the SMO1 and 2 encoded proteins are catalyzing reactions in the phytosterol biosynthesis (plants). Since both groups of SMO's are in a multi-enzyme complex with the promiscuous 3βHSD and SDR encoded proteins, the specificity of the SMO's determines in what pathway, cholesterol biosynthesis (plants) or phytosterol biosynthesis (plants), those enzyme complexes operate [PMID 28005066, 26876023].
